Constructing RuCo-NSs for anti-fibrosis in ACS
Antioxidant RuCo nanosheet attenuates capsule fibrosis in adhesive capsulitis of shoulder by p38 MAPK signaling pathway inhibition. Beijie Qi, et al. Mater Today Bio. 2025 Aug;33(NA). PMC12205664, F1

Schematic illustration of constructing RuCo-NSs for anti-fibrosis in ACS. The RuCo-NSs effectively scavenge ROS generated by fibroblasts in inflammation environment, and subsequentially inhibit p38 MAPK signaling pathway, resulting in a significant reduction of pro-fibrotic proteins, including Col 1, VIM and α-SMA. RuCo-NSs exert a promising therapeutic effect on ACS

Candidate Homo sapiens genes, from OCR of the figure and alias matching: IL1A, IL1B, MAPK1, MAPK3, MAPK11, MAPK12, MAPK13, MAPK14, MAPK8, MAPK9, MAPK10, CRK, AIMP2, GRAP2, AHSA1, POLDIP2, COL1A1, COL1A2, VIM, ACTA1
